A drug

Properties
  Formula: C35H54O4S2
  Exact mass: 602.3464
  Mol weight: 602.93

Efficacy
  Anti-inflammatory, Immunosuppressant

Targets
  VCAM1

Pathways of the targets
  Cell adhesion molecules (hsa04514)
  TNF signaling pathway (hsa04668)

The drug described above: Elsibucol (USAN/INN)
KEGG drug D06582

Classification
  Target-based classification of drugs > Cell surface molecules and ligands > Cell adhesion molecules: Ig superfamiy > CAMs > VCAM1

Comment
  Prevention of solid organ transplant rejection

Cross-references
  CAS: 216167-95-2
  PubChem: 47208238
  ChEBI: 177641
  LigandBox: D06582
